# (Gal)2 (GlcNAc)5 (Man)3
KEGG glycan G02790

## Properties
Mass: 1844.7
Composition: (Gal)2 (GlcNAc)5 (Man)3

## Cross-references
CCSD
:
6692
6693
26385
44529
GlyTouCan:
G49580XQ
JCGGDB:
JCGG-STR009743
